Complex: SNARE complex (Stx2, Snap25, Vamp8)
Species: Rattus norvegicus
Database: CORUM
Description: SNARE (N-ethylmaleimide-sensitive factor attachment protein receptor) complexes are responsible for membrane fusion in the secretory pathway.
Functions: vesicle fusion; synaptic vesicle transport; synaptic vesicle exocytosis
Purification: far western blotting
Reference: PMID 10336434

Subunits (3):
- Vamp8 (vesicle-associated membrane protein 8): Vesicle-associated membrane protein 8
- Snap25 (synaptosome associated protein 25): Synaptosomal-associated protein 25
- Stx2 (syntaxin 2): Syntaxin-2
